Reaction: PMF (MNXM01) [side 1] + alpha-lactose (MNXM1104434) [side 2] = PMF (MNXM01) [side 2] + alpha-lactose (MNXM1104434) [side 1]
Mass and charge balanced. Transport between compartments.
Compounds:
- PMF (MNXM01; mnx:PMF), H, charge 1, SMILES [H+]
- alpha-lactose (MNXM1104434; chebi:36219), C12H22O11, charge 0, SMILES OC[C@H]1O[C@@H](O[C@H]2[C@H](O)[C@@H](O)[C@@H](O)O[C@@H]2CO)[C@H](O)[C@@H](O)[C@H]1O

The same reaction in each source database:
- MetaCyc: H+ [outside] + alpha-lactose [inside] <=> H+ [inside] + alpha-lactose [outside]
- ModelSEED: H+ [outside] + LACT [inside] = H+ [inside] + LACT [outside]

Names: lactose:proton antiport; TRANS-RXN-82.cp; Lactose transport via proton aniport

Source identifiers: MetaCyc TRANS-RXN-82, ModelSEED rxn08779
MetaNetX MNXR188320
